1-deoxy-D-xylulose 5-phosphate biosynthesis in Escherichia coli O7:K1 (strain IAI39 / ExPEC)

Class: Metabolic intermediate biosynthesis

Sub-pathway: 1-deoxy-D-xylulose 5-phosphate from D-glyceraldehyde 3-phosphate and pyruvate
Step 1 of 1: 1-deoxy-D-xylulose-5-phosphate synthase, gene dxs (ECIAI39_0256), UniProt B7NJ77, EC 2.2.1.7
  D-glyceraldehyde 3-phosphate + pyruvate + H(+) = 1-deoxy-D-xylulose 5-phosphate + CO2 [RHEA:12605]
  Cofactors: Mg(2+), thiamine diphosphate
  Function: Catalyzes the acyloin condensation reaction between C atoms 2 and 3 of pyruvate and glyceraldehyde 3-phosphate to yield 1-deoxy-D-xylulose-5-phosphate (DXP).
  Evidence for the pathway: by sequence model
